Asbestos, Serpentine
Mesocricetus auratus, Comparative Toxicogenomics Database, MeSH D017632

Effects on cell and tissue processes:
- Asbestos, Serpentine affects chromosome organization, in Embryo, Mammalian, Cells, Cultured (PMID 6091868)
- Asbestos, Serpentine results in increased micronucleus organization, in Embryo, Mammalian, Cells, Cultured (PMID 6091868)
